Replication of the SARS-CoV-2 genome (part 1 of 2)

Organism: Homo sapiens
Source: Reactome R-HSA-9694686

Part of: SARS-CoV-2 Genome Replication and Transcription

This COVID-19 pathway has been created by a combination of computational inference from SARS-CoV-1 data (https://reactome.org/documentation/inferred-events) and manual curation, as described in the summation for the overall SARS-CoV-2 infection pathway. Steps of SARS-CoV-2 genome replication that have been studied directly include binding of the replication transcription complex (RTC) to the RNA template and the polymerase activity of nsp12 (Hillen et al. 2020, Wang et al. 2020, Yin et al. 2020), helicase activity of nsp13 (Chen et al. 2020, Ji et al. 2020, Shu et al. 2020), capping activity of nsp16 (Viswanathan et al. 2020), and polyadenylation of SARS-CoV-2 genomic RNA (Kim et al. 2020). Replication is localized in double-membrane vesicles (DMVs) that are created by distortion of ER membranes (Cortese et al, 2020; Snijder et al, 2020). One host factor needed for formation of these replication organelles is phosphatidic acid (Tabata et al, 2021).
Other steps have been inferred from previous studies in SARS-CoV-1 and related coronaviruses.
The plus strand RNA genome of the human SARS coronavirus 1 (SARS-CoV-1) is replicated by the viral replication-transcription complex (RTC) composed of nonstructural proteins nsp3-nsp16, encoded by open reading frames ORF1a and ORF1b. Two RTC proteins, nsp8 and nsp12, possess 5'-3' RNA-dependent RNA polymerase activity. nsp12 is the main RNA polymerase, while nsp8 is thought to act as an RNA primase. nsp14 acts as a 3'-5' exonuclease, increasing the fidelity of the RTC. nsp14 also has the RNA capping activity and, in concert with nsp16, it caps viral plus strand and minus strand genomic and subgenomic RNAs, which confers stability to viral RNAs by enabling them to escape interferon-mediated innate immune responses of the host. nsp13 is an RNA helicase which is thought to melt secondary structures in the genomic RNA during replication and transcription. The plus strand genomic RNA is first used to synthesize the minus strand genomic RNA complement, which is subsequently used as a template for synthesis of plus strand viral RNA genomes that are packaged into mature virions. For review, please refer to Yang and Leibowitz 2015, Snijder et al. 2016, Fung and Liu 2019.
Evidence (PubMed): 32358203, 32484220, 32511245, 32526208, 32438371, 32330414, 32783916, 33245857, 32500504, 25736566, 34907161, 27712628, 31226023, 32709886

Steps, following the curated links (steps without a link are placed after those that make their inputs), 22 in all:

1. nsp14 acts as a 3'-to-5' exonuclease to remove misincorporated nucleotides from nascent RNA
In human SARS coronavirus 2 (SARS-CoV-2) nsp14 is essential for SARS-Cov-2 viability (Ogando et al, 2020). Mutations in nsp14 lead to an increased mutation load in the replicated viral genome, ultimately increasing genomic diversity (Eskier et al, 2020; Takada et al, 2020). The complex of nsp14 with nsp10 has 3'-5' exonuclease activity that is applied to mismatched nucleotides in newly replicated viral RNA (Saramago et al, 2021; Lin et al, 2021; Liu et al, 2021; Moeller et al, 2021; Ma et al, 2021). Binding to nsp10 increases the exonuclease activity of nsp14 260-fold (Riccio et al, 2022).
In SARS-CoV-1 nsp14 acts as 3'-5' exonuclease (Minskaia et al. 2006, Chen et al. 2007) that preferentially excises mismatched nucleotides from double stranded RNA (Minskaia et al. 2006, Bouvet et al. 2012). Binding to nsp10 increases the exonuclease activity of nsp14 (Bouvet et al. 2012, Subissi et al. 2014, Bouvet et al. 2014). nsp14 increases the fidelity of SARS-CoV-1 replication by the nsp12 RNA-dependent RNA polymerase by 21-fold (Eckerle et al. 2010).
Equation: H2O [cytosol] + SARS coronavirus gRNA:RTC:nascent RNA minus strand with mismatched nucleotide [double membrane vesicle viral factory outer membrane] -> NMP [cytosol] + SARS-CoV-2 gRNA:RTC:nascent RNA minus strand [double membrane vesicle viral factory outer membrane]
Catalysed by: SARS coronavirus gRNA:RTC:nascent RNA minus strand with mismatched nucleotide [double membrane vesicle viral factory outer membrane], 3'-5'-RNA exonuclease activity (active unit: pp1ab-nsp14 (rep)(5926-6452)) (EC 3.1.13)
Where:
  SARS coronavirus gRNA:RTC:nascent RNA minus strand with mismatched nucleotide = complex of SARS-CoV-2 gRNA:RTC, SARS-CoV-2 nascent genomic RNA complement (minus strand) with mismatched 3' nucleotide (MN908947.3)
  SARS-CoV-2 gRNA:RTC = complex of RTC, m7G(5')pppAm-capped, polyadenylated SARS-CoV-2 genomic RNA (plus strand) (MN908947.3)
  RTC = complex of nsp7:nsp8:nsp12:nsp14:nsp10:nsp13:nsp15, nsp3:nsp4:nsp6, nsp16:nsp10
  nsp7:nsp8:nsp12:nsp14:nsp10:nsp13:nsp15 = complex of nsp7:nsp8:nsp12:nsp14:nsp10:nsp13, nsp15 hexamer
  nsp7:nsp8:nsp12:nsp14:nsp10:nsp13 = complex of 2 Helicase (rep)(5325-5925), nsp7:nsp8:nsp12:nsp14:nsp10
  nsp7:nsp8:nsp12:nsp14:nsp10 = complex of nsp7:nsp8:nsp12, nsp10:nsp14
  nsp7:nsp8:nsp12 = complex of nsp7:nsp8, nsp8, nsp12:2Fe4S4
  nsp7:nsp8 = complex of N6GMPLys-nsp7, nsp8
  N6GMPLys-nsp7 = any of N6GMPLys-pp1a-ns7 (ORF1ab), N6GMPLys-nsp7 (rep)
  N6GMPLys-pp1a-ns7 (ORF1ab): with N6-(phospho-5'-guanosine)-L-lysine at 3861
  N6GMPLys-nsp7 (rep): with N6-(phospho-5'-guanosine)-L-lysine at 3861
  nsp8 = any of pp1a-ns8 (ORF1ab), pp1ab-ns8 (rep)
  nsp12:2Fe4S4 = complex of 2 (4Fe-4S)(2+), pp1ab-nsp12 (rep)
  (4Fe-4S)(2+) = tetra-mu3-sulfido-tetrairon(2+)
  nsp10:nsp14 = complex of nsp10, pp1ab-nsp14 (rep)(5926-6452)
  nsp10 = any of pp1a-ns10 (ORF1ab), pp1ab-ns10 (rep)
  nsp15 hexamer = complex of 6 pp1ab-nsp15 (rep)(6453-6798)
  nsp3:nsp4:nsp6 = complex of nsp6, nsp3:nsp4
  nsp6 = any of pp1a-nsp6 (ORF1ab), pp1ab-nsp6 (rep)
  nsp3:nsp4 = complex of nsp4, nsp3
  nsp4 = any of pp1a-ns4 (ORF1ab) {N-glycosylated residue at 2871}, pp1ab-nsp4 (rep)(2764-3263) {N-glycosylated residue}
  nsp3 = any of pp1a-ns3 (ORF1ab) {N-glycosylated residue}, pp1ab-nsp3 (rep) {N-glycosylated residue}
  nsp16:nsp10 = complex of 2 Mg2+/Mn2+, pp1ab-nsp16 (rep)(6799-7096), nsp10
  Mg2+/Mn2+ = any of Mg2+, Mn2+
  m7G(5')pppAm-capped, polyadenylated SARS-CoV-2 genomic RNA (plus strand) (MN908947.3): with 5'-end (N7-methyl 5'-triphospho-guanosine)-(2'-O-methyl-adenosine)(2−) residue at 1, Poly(A) at 29903
  NMP = ribonucleoside monophosphate
  SARS-CoV-2 gRNA:RTC:nascent RNA minus strand = complex of SARS-CoV-2 gRNA:RTC, SARS-CoV-2 nascent genomic RNA complement (minus strand) (MN908947.3)
Evidence (PubMed): 16549795, 25074927, 33083157, 34315827, 34942146, 17927896, 33705595, 33933612, 32938769, 33821277, 33956156, 20463816, 25197083, 22635272
Follows, from another pathway: nsp12 transfers guanylyl onto SARS-CoV-2 plus strand subgenomic RNAs (in Transcription of SARS-CoV-2 sgRNAs)
Leads to: step 19, step 2

2. RTC completes synthesis of the minus strand genomic RNA complement
This COVID-19 event has been created by a combination of computational inference (see https://reactome.org/documentation/inferred-events) from SARS-CoV-1 data and manual curation, as described in the summation for the overall SARS-CoV-2 infection pathway.
The replication-transcription complex (RTC) completes synthesis of the genomic RNA complement (minus strand). The complex of nsp7 and nsp8 confers processivity to nsp12, the virally encoded RNA-dependent RNA polymerase that replicates the viral genomic RNA, enabling the RTC to complete the RNA synthesis with a very low dissociation rate. nsp7 plays a crucial role in maintaining binding of the RTC to the RNA. nsp14 subunit of the RTC does not affect the processivity (Subissi et al. 2014).
Equation: NTP(4-) [cytosol] + SARS-CoV-2 gRNA:RTC:nascent RNA minus strand [double membrane vesicle viral factory outer membrane] -> SARS-CoV-2 genomic RNA complement (minus strand):RTC [double membrane vesicle viral factory outer membrane] + m7G(5')pppAm-capped, polyadenylated SARS-CoV-2 genomic RNA (plus strand) (MN908947.3) [cytosol] + PPi [cytosol]
Catalysed by: SARS-CoV-2 gRNA:RTC:nascent RNA minus strand [double membrane vesicle viral factory outer membrane], RNA-directed RNA polymerase activity (active unit: pp1ab-nsp12 (rep)) (EC 2.7.7.48)
Inhibited by: SARS-CoV-2 gRNA:RTC:nascent RNA minus strand:RTC inhibitors [double membrane vesicle viral factory outer membrane]
Where:
  NTP(4-) = nucleoside 5'-triphoshate(4-)
  SARS-CoV-2 genomic RNA complement (minus strand):RTC = complex of SARS-CoV-2 genomic RNA complement (minus strand) (MN908947.3), RTC
  SARS-CoV-2 gRNA:RTC:nascent RNA minus strand:RTC inhibitors = complex of SARS-CoV-2 gRNA:RTC:nascent RNA minus strand, RTC inhibitors
  RTC inhibitors = any of molnupiravir, GS5734, simeprevir
  molnupiravir = molnupiravir [Guide to Pharmacology:10737]
  GS5734 = remdesivir [Guide to Pharmacology:10715]
  simeprevir = simeprevir [Guide to Pharmacology:7367]
Evidence (PubMed): 25197083
Leads to: step 3
Leads on, in another pathway, to: SUMO-p-N protein dimer binds genomic RNA (in Virion Assembly and Release)

3. nsp14 acts as a cap N7 methyltransferase to modify SARS-CoV-2 gRNA complement (minus strand)
SARS-CoV-2 nsp14 is a bifunctional enzyme. Apart from its exonuclease activity, which is supported by binding to nsp10, it functions independently as cap N7-methyltransferase (Saramago et al, 2021).
The genomic and subgenomic mRNAs of SARS-CoV-1 coronavirus, including the minus strand genomic RNA complement, are presumed to be capped at their 5′ end, based on studies of the mouse hepatitis virus (MHV) (Lai and Stohlman 1981) and the equine torovirus (van Vliet et al. 2002). The non-structural protein 14 (nsp14) acts as an RNA guanine-N7-methyltransferase (N7-MTase) that completes the synthesis of the cap-0 on SARS-CoV-1 minus strand genomic RNA. The cap-0 represents N7-methyl guanosine connected to the 5′ nucleotide through a 5′ to 5′ triphosphate linkage, and is also known as m7G cap or m7Gppp cap. The N7-MTase domain maps to the carboxy-terminal part of nsp14 (Chen et al. 2009). Cap-0 formation requires three sequential reactions catalyzed by RNA triphosphatase (TPase), guanylyltransferase (GTase), and N7-MTase. There is no evidence that nsp14 possesses TPase and GTase activities, and no other SARS-CoV-1 proteins with these activities have been identified, so the identities of the enzymes that mediate these required steps remain unknown. Based on the study of the human coronavirus 229E, non-structural protein 13 (nsp13) may have a TPase activity in addition to its established helicase activity (Ivanov and Ziebuhr 2004).
Equation: S-adenosyl-L-methionine [cytosol] + GTP [cytosol] + SARS-CoV-2 genomic RNA complement (minus strand):RTC [double membrane vesicle viral factory outer membrane] + H2O [cytosol] -> S-adenosyl-L-homocysteine [cytosol] + m7GpppA-capped SARS-CoV-2 genomic RNA complement (minus strand):RTC [double membrane vesicle viral factory outer membrane] + Pi [cytosol] + PPi [cytosol]
Catalysed by: SARS-CoV-2 genomic RNA complement (minus strand):RTC [double membrane vesicle viral factory outer membrane], mRNA 5'-cap (guanine-N7-)-methyltransferase activity (active unit: pp1ab-nsp14 (rep)(5926-6452)) (EC 2.1.1.56)
Where:
  S-adenosyl-L-methionine = S-adenosyl-L-methionine zwitterion
  S-adenosyl-L-homocysteine = S-adenosyl-L-homocysteine zwitterion
  m7GpppA-capped SARS-CoV-2 genomic RNA complement (minus strand):RTC = complex of m7GpppA-capped SARS-CoV-2 genomic RNA complement (minus strand) (MN908947.3), RTC
  m7GpppA-capped SARS-CoV-2 genomic RNA complement (minus strand) (MN908947.3): with 7-methylguanosine 5'-triphosphate(2−) group at 29903
Evidence (PubMed): 15220459, 6165837, 12456663, 33705595, 19208801
Leads to: step 4

4. nsp16 acts as a cap 2'-O-methyltransferase to modify SARS-CoV-2 gRNA complement (minus strand)
The function of the non-structural protein nsp16 as a 2'O-methyltransferase that acts in complex with its co-activator nsp10 is conserved in SARS-CoV-2 (Viswanathan et al. 2020).
The genomic and subgenomic mRNAs of SARS-CoV-2 coronavirus, including the minus strand genomic RNA, are presumed to be capped at their 5′ end, based on studies of the mouse hepatitis virus (MHV) (Lai and Stohlman 1981) and the equine torovirus (van Vliet et al. 2002). 2'-O methylation of Cap-0 by SARS-CoV-2 nsp10/nsp16 has been shown, and the process is dependent on the presence of divalent metal cations (Wilamowski et al, 2021; Benoni et al, 2021; Minasov et al, 2021; Viswanathan et al, 2021). Non-structural protein 16 (nsp16) acts as a 2'O-methyltransferase that converts coronavirus cap-0 to cap-1, which was first demonstrated with nsp16 cloned from the feline coronavirus (FCV) (Decroly et al. 2008). Cap-0 represents N7-methyl guanosine connected to the 5′ nucleotide through a 5′ to 5′ triphosphate linkage (also known as m7G cap or m7Gppp cap). Cap-1 is generated by an additional methylation on the 2′O position of the initiating nucleotide, and is also known as m7GpppNm. Non-structural protein 10 (nsp10) acts as an activator of nsp16 and is necessary for cap-1 synthesis (Bouvet et al. 2010, Decroly et al. 2011). Coronavirus RNAs with cap-1 are protected from IFIT-mediated interferon response. IFITs are interferon-induced proteins with tetratricopeptide repeats that recognize unmethylated 2'-O RNAs and act to inhibit expression of virally encoded mRNAs (Menachery et al. 2014).
Equation: S-adenosyl-L-methionine [cytosol] + m7GpppA-capped SARS-CoV-2 genomic RNA complement (minus strand):RTC [double membrane vesicle viral factory outer membrane] -> S-adenosyl-L-homocysteine [cytosol] + m7G(5')pppAm-capped SARS-CoV-2 genomic RNA complement (minus strand) (MN908947.3) [cytosol] + RTC [double membrane vesicle viral factory outer membrane]
Catalysed by: m7GpppA-capped SARS-CoV-2 genomic RNA complement (minus strand):RTC [double membrane vesicle viral factory outer membrane], methyltransferase cap1 activity (active unit: pp1ab-nsp16 (rep)(6799-7096)) (EC 2.1.1.57)
Where:
  m7G(5')pppAm-capped SARS-CoV-2 genomic RNA complement (minus strand) (MN908947.3): with 5'-end (N7-methyl 5'-triphospho-guanosine)-(2'-O-methyl-adenosine)(2−) residue at 29903
Evidence (PubMed): 18417574, 6165837, 34578302, 34078893, 33972410, 24478444, 20421945, 12456663, 34131072, 32709886, 21637813
Leads to: step 5

5. RTC binds SARS-CoV-2 genomic RNA complement (minus strand)
This COVID-19 event has been created by a combination of computational inference (see https://reactome.org/documentation/inferred-events) from SARS-CoV-1 data and manual curation, as described in the summation for the overall SARS-CoV-2 infection pathway.
After synthesizing the complementary minus RNA of the plus strand viral genomic RNA, SARS-CoV-1 replication-transcription complex (RTC) associates with the minus strand to initiate plus strand synthesis and to initiate transcription of subgenomic (sg) mRNAs (Ahn et al. 2012).
Equation: m7G(5')pppAm-capped SARS-CoV-2 genomic RNA complement (minus strand) (MN908947.3) [cytosol] + RTC [double membrane vesicle viral factory outer membrane] -> SARS-CoV-2 gRNA complement (minus strand):RTC [double membrane vesicle viral factory outer membrane]
Where:
  SARS-CoV-2 gRNA complement (minus strand):RTC = complex of m7G(5')pppAm-capped SARS-CoV-2 genomic RNA complement (minus strand) (MN908947.3), RTC
Evidence (PubMed): 22791111
Follows, from another pathway: nsp3 binds to nsp7-8 and nsp12-16 (in Assembly of the SARS-CoV-2 Replication-Transcription Complex (RTC))
Leads to: step 15, step 6

6. RTC synthesizes SARS-CoV-2 plus strand genomic RNA
After synthesizing the complementary minus RNA of the plus strand viral genomic RNA, virally encoded RNA-dependent RNA polymerase (nsp12, also known as RdRP), as part of the replication-transcription complex (RC), uses the minus strand as a template to generate viral genomic RNA that can be packaged into virions. SARS-CoV-2-derived nsp12, in complex with nsp7 and nsp8, was shown to have RNA polymerization activity on a poly-U template (Yin et al. 2020). Structures of actively replicating SARS-CoV-2 RdRP show no drastic rearrangements upon RNA binding, and that the active site is formed by highly conserved residues in nsp12 (reviewed by Hillen, 2021). Magnetic tweezer experiments lead to a description of the replication cycle as a series of bursts of nucleotide addition interrupted by pauses of various durations (Bera et al, 2021). There is also evidence for backtracking, the reversible sliding of polymerase along RNA or DNA, facilitated by the nsp13 helicase (Malone et al, 2021).
Other details of SARS-CoV-2 replication are inferred from SARS-CoV-1. Purified SARS-CoV-1 nsp12 shows both primer dependent and primer-independent RNA synthesis activity in vitro. nsp12 is able to initiate RNA synthesis with as little as 37 nucleotides of RNA from the 3’ end of the minus strand viral RNA (complementary to the 5’-UTR of the plus strand genomic RNA - c5’-UTR). Similar to the 3'-UTR of the plus strand, the 3' end of the minus strand (c5’-UTR) is predicted to form a stable stem-loop structure and seems to be the minimal cis-acting RNA element required for nsp12 to initiate RNA synthesis using the minus strand as a template (Ahn et al. 2012). It is unclear if replication of the minus strand is primer-dependent. The complex of nsp7 and nsp8 confers processivity to nsp12 (Subissi et al. 2014).
Equation: NTP(4-) [cytosol] + SARS-CoV-2 gRNA complement (minus strand):RTC [double membrane vesicle viral factory outer membrane] -> SARS-CoV-2 genomic RNA (plus strand):RTC [double membrane vesicle viral factory outer membrane] + m7G(5')pppAm-capped SARS-CoV-2 genomic RNA complement (minus strand) (MN908947.3) [cytosol] + PPi [cytosol]
Catalysed by: SARS-CoV-2 gRNA complement (minus strand):RTC [double membrane vesicle viral factory outer membrane], RNA-directed RNA polymerase activity (active unit: pp1ab-nsp12 (rep)) (EC 2.7.7.48)
Inhibited by: SARS-CoV-2 gRNA complement (minus strand):RTC:RTC inhibitors [double membrane vesicle viral factory outer membrane]
Where:
  SARS-CoV-2 genomic RNA (plus strand):RTC = complex of SARS-CoV-2 genomic RNA (plus strand) (MN908947.3), RTC
  SARS-CoV-2 gRNA complement (minus strand):RTC:RTC inhibitors = complex of SARS-CoV-2 gRNA complement (minus strand):RTC, RTC inhibitors
Evidence (PubMed): 32358203, 22791111, 33945951, 34433083, 25197083, 33883267
Leads to: step 7, step 5

7. nsp14 acts as a cap N7 methyltransferase to modify SARS-CoV-2 gRNA (plus strand)
SARS-CoV-2 nsp14 is a bifunctional enzyme. Apart from its exonuclease activity, which is supported by binding to nsp10, it functions independently as cap N7-methyltransferase (Saramago et al, 2021).
The genomic and subgenomic mRNAs of SARS-CoV-1 coronavirus, including the plus strand genomic RNA, are presumed to be capped at their 5′ end, based on studies of the mouse hepatitis virus (MHV) (Lai and Stohlman 1981) and the equine torovirus (van Vliet et al. 2002). Non-structural protein 14 (nsp14) acts as an RNA guanine-N7-methyltransferase (N7-MTase) that completes the synthesis of the cap-0 on the SARS-CoV-1 plus strand genomic RNA. Cap-0 represents N7-methyl guanosine connected to the 5′ nucleotide through a 5′ to 5′ triphosphate linkage, and is also known as m7G cap or m7Gppp cap. The N7-MTase domain maps to the carboxy-terminal part of nsp14 (Chen et al. 2009). Cap-0 formation requires three sequential reactions catalyzed by RNA triphosphatase (TPase), guanylyltransferase (GTase), and N7-MTase. There is no evidence that nsp14 possesses TPase and GTase activities, and no other SARS-CoV-1 proteins with these activities have been identified, so the identities of the enzymes that mediate these required steps remain unknown. Based on the study of the human coronavirus 229E, non-structural protein 13 (nsp13) may have a TPase activity in addition to its established helicase activity (Ivanov and Ziebuhr 2004).
Equation: SARS-CoV-2 genomic RNA (plus strand):RTC [double membrane vesicle viral factory outer membrane] + S-adenosyl-L-methionine [cytosol] + GTP [cytosol] + H2O [cytosol] -> S-adenosyl-L-homocysteine [cytosol] + Pi [cytosol] + PPi [cytosol] + m7GpppA-capped SARS-CoV-2 genomic RNA (plus strand):RTC [double membrane vesicle viral factory outer membrane]
Catalysed by: SARS-CoV-2 genomic RNA (plus strand):RTC [double membrane vesicle viral factory outer membrane], mRNA 5'-cap (guanine-N7-)-methyltransferase activity (active unit: pp1ab-nsp14 (rep)(5926-6452)) (EC 2.1.1.56)
Where:
  m7GpppA-capped SARS-CoV-2 genomic RNA (plus strand):RTC = complex of m7GpppA-capped SARS-CoV-2 genomic RNA (plus strand) (MN908947.3), RTC
  m7GpppA-capped SARS-CoV-2 genomic RNA (plus strand) (MN908947.3): with 7-methylguanosine 5'-triphosphate(2−) group at 1
Evidence (PubMed): 15220459, 6165837, 12456663, 33705595, 19208801
Leads to: step 8

8. nsp16 acts as a cap 2'-O-methyltransferase to modify SARS-CoV-2 gRNA (plus strand)
The function of the non-structural protein nsp16 as a 2'O-methyltransferase that acts in complex with its co-activator nsp10 is conserved in SARS-CoV-2 (Viswanathan et al. 2020).
The genomic and subgenomic mRNAs of SARS-CoV-2 coronavirus, including the plus strand genomic RNA, are presumed to be capped at their 5′ end, based on studies of the mouse hepatitis virus (MHV) (Lai and Stohlman 1981) and the equine torovirus (van Vliet et al. 2002). 2'-O methylation of Cap-0 by SARS-CoV-2 nsp10/nsp16 has been shown, and the process is dependent on the presence of divalent metal cations (Wilamowski et al, 2021; Benoni et al, 2021; Minasov et al, 2021; Viswanathan et al, 2021). The non-structural protein 16 (nsp16) acts as a 2'O-methyltransferase that converts coronavirus cap-0 to cap-1, which was first demonstrated with nsp16 cloned from the feline coronavirus (FCV) (Decroly et al. 2008). Cap-0 represents N7-methyl guanosine connected to the 5′ nucleotide through a 5′ to 5′ triphosphate linkage (also known as m7G cap or m7Gppp cap). Cap-1 is generated by an additional methylation on the 2′O position of the initiating nucleotide, and is also known as m7GpppNm. Non-structural protein 10 (nsp10) acts as an activator of nsp16 and is necessary for cap-1 synthesis (Bouvet et al. 2010, Decroly et al. 2011). Coronavirus RNAs with cap-1 are protected from IFIT-mediated interferon response, as IFITs recognize unmethylated 2'-O RNAs. IFITs are interferon-induced proteins with tetratricopeptide repeats that recognize unmethylated 2'-O RNAs and act to inhibit expression of virally encoded mRNAs (Menachery et al. 2014).
Equation: S-adenosyl-L-methionine [cytosol] + m7GpppA-capped SARS-CoV-2 genomic RNA (plus strand):RTC [double membrane vesicle viral factory outer membrane] -> S-adenosyl-L-homocysteine [cytosol] + RTC [double membrane vesicle viral factory outer membrane] + m7G(5')pppAm-capped SARS-CoV-2 genomic RNA (plus strand) (MN908947.3) [cytosol]
Catalysed by: m7GpppA-capped SARS-CoV-2 genomic RNA (plus strand):RTC [double membrane vesicle viral factory outer membrane], methyltransferase cap1 activity (active unit: pp1ab-nsp16 (rep)(6799-7096)) (EC 2.1.1.57)
Where:
  m7G(5')pppAm-capped SARS-CoV-2 genomic RNA (plus strand) (MN908947.3): with 5'-end (N7-methyl 5'-triphospho-guanosine)-(2'-O-methyl-adenosine)(2−) residue at 1
Evidence (PubMed): 18417574, 6165837, 34578302, 34078893, 33972410, 24478444, 20421945, 12456663, 34131072, 32709886, 21637813
Leads to: step 9

9. Polyadenylation of SARS-CoV-2 genomic RNA (plus strand)
SARS-CoV-2 plus strand genomic RNA (gRNA), like genomic RNAs of SARS-CoV-1 and other coronaviruses, is polyadenylated. The poly(A) tail of gRNA is longer than the poly(A) tail of subgenomic SARS-CoV-2 RNAs (Kim et al. 2020). Coronavirus plus strand gRNAs possess a polyadenylation signal in their 3'UTR and are polyadenylated by an undetermined viral RNA polymerase, possibly nsp8 or nsp12 (Spagnolo and Hogue 2000, Peng et al. 2016, Tvarogova et al. 2019).
Equation: ATP + m7G(5')pppAm-capped SARS-CoV-2 genomic RNA (plus strand) (MN908947.3) -> m7G(5')pppAm-capped, polyadenylated SARS-CoV-2 genomic RNA (plus strand) (MN908947.3) + PPi
Location: cytosol
Evidence (PubMed): 10799579, 27760233, 32330414, 30918070
Leads to: step 16, step 10
Leads on, in another pathway, to: SUMO-p-N protein dimer binds genomic RNA (in Virion Assembly and Release); mRNA1 is translated to pp1a (in Translation of Replicase and Assembly of the Replication Transcription Complex); mRNA1 is translated to pp1ab (in Translation of Replicase and Assembly of the Replication Transcription Complex)

10. Replication transcription complex binds SARS-CoV-2 genomic RNA
The cryo-electron microscopy (cryoEM) structure of the SARS-CoV-2 replication transcription complex (RTC) components nsp7, nsp8 and nsp12, bound to more than two turns of RNA template-product duplex, indicates that the active cleft of nsp12 binds to the first turn of RNA, while two copies of nsp8 bind to opposite sides of the cleft and position the second turn of RNA. Long helical extensions in nsp8 protrude along exiting RNA, forming positively charged "sliding poles". These sliding poles may confer processivity to the RTC (Hillen et al. 2020). Binding of nsp12 to the template RNA is markedly increased by the presence of nsp7 and nsp8 (Yin et al. 2020). Notable structural rearrangements occur in nsp12, nsp8 and nsp7 to accommodate the RNA (Wang et al. 2020).
Based on studies in SARS-CoV-1, the RTC binds to the 3' end of the viral plus strand genomic RNA to initiate synthesis of the complementary minus strand. A 36 nucleotide sequence from the 3’-UTR of the plus strand, predicted to form a stable stem-loop structure, seems to be the minimal cis-acting RNA element required for the viral RNA-directed RNA polymerase (nsp12) to initiate RNA synthesis. The polyA tail also seems to play a role in the initiation of replication of viral genomic RNA (Ahn et al. 2012).
Equation: RTC [double membrane vesicle viral factory outer membrane] + m7G(5')pppAm-capped, polyadenylated SARS-CoV-2 genomic RNA (plus strand) (MN908947.3) [cytosol] -> SARS coronavirus 2 gRNA with secondary structure:RTC [double membrane vesicle viral factory outer membrane]
Where:
  SARS coronavirus 2 gRNA with secondary structure:RTC = complex of RTC, m7G(5')pppAm-capped, polyadenylated SARS-CoV-2 genomic RNA (plus strand) (MN908947.3)
Evidence (PubMed): 32358203, 22791111, 32526208, 32438371
Follows, from another pathway: Uncoating of SARS-CoV-2 Genome (in Attachment and Entry); nsp3 binds to nsp7-8 and nsp12-16 (in Assembly of the SARS-CoV-2 Replication-Transcription Complex (RTC))
Leads to: step 11

11. nsp13 helicase melts secondary structures in SARS-CoV-2 genomic RNA template
nsp13 of SARS-CoV-2 possesses the nucleoside triphosphate hydrolase (NTPase) activity (Chen et al. 2020, Shu et al. 2020; Newman et al, 2021), and functions as an NTP-dependent RNA helicase that can unwind RNA helices (Shu et al. 2020; Mickolajczyk et al, 2021). Several G-quadruplex structures were confirmed in SARS-CoV-2 RNA and found to directly interact with nsp13, which may act to melt these structures (Ji et al. 2021).
nsp13 of SARS-CoV-1 is an ATP-dependent helicase that functions in the 5'-3' direction to unwind double stranded RNAs that have a 5' single strand overhang at least 20 nucleotides long. nsp13 can also act on double strand DNA in vitro, but dsRNA is thought to be its physiological substrate. The catalytic activity of SARS-CoV-1 nsp13 is increased in the presence of nsp12, the viral RNA-dependent RNA polymerase. nsp13 is needed for the replication of SARS-CoV-1 and is thought to act by melting secondary structures in the genomic RNA template during replication, and also to be involved in unwinding of RNA duplexes during transcription of viral genes. nsp13 is a promising target for experimental anti-SARS-CoV-1 drugs (Tanner et al. 2003, Ivanov et al. 2004, Bernini et al. 2006, Chen et al. 2009, Lee et al. 2010, Adedeji et al. 2012).
Equation: SARS coronavirus 2 gRNA with secondary structure:RTC [double membrane vesicle viral factory outer membrane] + ATP [cytosol] -> ADP [cytosol] + Pi [cytosol] + SARS-CoV-2 gRNA:RTC [double membrane vesicle viral factory outer membrane]
Catalysed by: SARS coronavirus 2 gRNA with secondary structure:RTC [double membrane vesicle viral factory outer membrane], 5'-3' RNA helicase activity (active unit: Helicase (rep)(5325-5925)) (EC 5.6.2.5)
Evidence (PubMed): 33340543, 22615777, 20671029, 34381037, 32484220, 19224332, 16579970, 12917423, 15140959, 32783916, 32500504
Leads to: step 12
Leads on, in another pathway, to: Synthesis of SARS-CoV-2 minus strand subgenomic mRNAs by template switching (in Transcription of SARS-CoV-2 sgRNAs)

12. nsp8 generates RNA primers
This COVID-19 event has been created by a combination of computational inference (see https://reactome.org/documentation/inferred-events) from SARS-CoV-1 data and manual curation, as described in the summation for the overall SARS-CoV-2 infection pathway.
nsp8 functions as an RNA-dependent RNA polymerase (RdRp) that serves as the primase for nsp12, the main RdRp of the SARS coronavirus 1 (SARS-CoV-1) (Imbert et al. 2006), as it is capable of de novo RNA synthesis (te Velthuis et al. 2011). nsp8 synthesizes short oligonucleotides (less than 6 bases long) using genomic RNA as a template. nsp8 requires at least one cytidine residue in the template sequence for its activity. Activity is dependent on manganese ions (Imbert et al. 2006). nsp8 can also extend primers but is 20-fold less efficient than nsp12 (te Velthuis et al. 2011).
Equation: NTP(4-) [cytosol] + SARS-CoV-2 gRNA:RTC [double membrane vesicle viral factory outer membrane] -> SARS-CoV-2 gRNA:RTC:RNA primer [double membrane vesicle viral factory outer membrane] + PPi [cytosol]
Catalysed by: SARS-CoV-2 gRNA:RTC [double membrane vesicle viral factory outer membrane], RNA-directed RNA polymerase activity (active unit: pp1a-ns8 (ORF1ab)) (EC 2.7.7.48)
Where:
  SARS-CoV-2 gRNA:RTC:RNA primer = complex of RNA primer, SARS-CoV-2 gRNA:RTC
Evidence (PubMed): 22039154, 17024178
Leads to: step 13, step 17

13. nsp12 synthesizes minus strand SARS-CoV-2 genomic RNA complement
Virally encoded RNA-dependent RNA polymerase (nsp12, also known as RdRP) is the key component of the replication transcription complex (RTC). SARS-CoV-2-derived nsp12, in complex with nsp7 and nsp8, was shown to have RNA polymerization activity on a poly-U template (Yin et al. 2020). Details of SARS-CoV-2 replication have not yet been elucidated and are inferred from SARS-CoV-1. As SARS-CoV-2 and SARS-CoV-1 are plus strand RNA viruses, nsp12 first synthesizes the complementary minus RNA strand. The purified SARS-CoV-1 nsp12 shows both primer dependent and primer-independent RNA synthesis activities using homopolymeric RNA templates. The catalytic activity of nsp12 is strictly dependent on manganese ions (Mn2+) and primers when the template is a viral-genome-derived RNA representing part of the 3’-UTR of the plus strand with a polyA tail. A 36 nucleotide sequence from the 3’-UTR, predicted to form a stable stem-loop structure, seems to be the minimal cis-acting RNA element required for nsp12 to initiate RNA synthesis (Ahn et al. 2012). The complex of nsp7 and nsp8 confers processivity to nsp12 (Subissi et al. 2014).
Equation: NTP(4-) [cytosol] + SARS-CoV-2 gRNA:RTC:RNA primer [double membrane vesicle viral factory outer membrane] -> SARS-CoV-2 gRNA:RTC:nascent RNA minus strand [double membrane vesicle viral factory outer membrane] + PPi [cytosol]
Catalysed by: SARS-CoV-2 gRNA:RTC:RNA primer [double membrane vesicle viral factory outer membrane], RNA-directed RNA polymerase activity (active unit: pp1ab-nsp12 (rep)) (EC 2.7.7.48)
Inhibited by: SARS-CoV-2 gRNA:RTC:RNA primer:RTC inhibitors [double membrane vesicle viral factory outer membrane]
Where:
  SARS-CoV-2 gRNA:RTC:RNA primer:RTC inhibitors = complex of SARS-CoV-2 gRNA:RTC:RNA primer, RTC inhibitors
Evidence (PubMed): 32358203, 22791111, 25197083
Leads to: step 18, step 19, step 2

14. nsp15 cleaves viral poly(U)-RNA
Nonstructural protein 15 of severe acute respiratory syndrome coronavirus type 2 (SARS-CoV-2 nsp15) is a nidoviral RNA uridylate‐specific endoribonuclease (EndoU) with the C‐terminal catalytic NendoU domain (Kim Y et al. 2020, 2021; Frazier MN et al. 2021). SARS-CoV-2 nsp15 shares 88% sequence identity and 95% sequence similarity with nsp15 of SARS-CoV-1 (Kim Y et al. 2020). Similar to its SARS-CoV-1 orthologue, nsp15 of SARS-CoV-2 forms a hexamer that consists of a dimer of trimers (Kim Y et al. 2020; Pillon MC et al. 2021). Nsp15 proteins from Middle East respiratory syndrome coronavirus (MERS-CoV) and murine hepatitis virus (MHV) also function as hexamers (Ricagno S et al. 2006; Bhardwaj K et al. 2008; Xu X et la. 2006; Kim Y et al. 2020). In vitro, the EndoU activity of SARS-CoV-1 nsp15 cleaves single-stranded (ss) and double-stranded (ds) RNAs with a preference for the 3′-ends of uridylates (Ivanov KA et al. 2004; Bhardwaj K et al. 2004, 2006). SARS-CoV-2 nsp15 was found to bind and hydrolyze 4, 7, and 20 nucleotide long RNA (Kim Y et al. 2021). Structural alignment of the catalytic site residues and RNA ligands of SARS-CoV-2 nsp15 and ribonuclease A (RNase A) suggests that nsp15 cleaves RNA through a ribonuclease A (RNase A)-like mechanism producing 2′‐3′ cyclic phosphodiester and 5′‐hydroxyl termini on the RNA products (Kim Y et al. 2021). Mutations in the SARS-CoV-2 nsp15 catalytic site resulted in reduced or abrogated RNA cleavage (Frazier MN et al. 2021). The presence of Mn2+ enhanced nsp15 activity in vitro (Kim Y et al. 2021). Biochemical studies with nsp15 originated from MERS-CoV or MHV suggest that coronavirus nsp15 functions in conjunction with the viral RTC (Zhang L et al. 2018; Athmer J et al. 2017). Further, MHV or human coronavirus 229E (HCoV-229E) that contain a catalytically-deficient nsp15 mutants stimulated MDA5 (IFIH1)-mediated IFN production and activated host dsRNA sensors such as PKR and RNase L in human and mouse cells (Kindler E et al. 2017; Deng X et al. 2017). Together these data suggest that coronavirus nsp15 proteins, including SARS-CoV-2 nsp15, bind and cleave viral polyuridine (polyU) RNA sequences degrading dsRNA at the site of viral RNA synthesis. The nsp15-mediated cleavage of RNA is thought to prevent an activation of host dsRNA sensors dampening IFN production in mammalian cells (Kindler E et al. 2017; Deng X et al. 2017; Hackbar M et al. 2020).
This Reactome event shows SARS-CoV-2 nsp15-mediated cleavage of viral poly(U) dsRNA and ssRNA substrates within the viral RTC.
Equation: SARS-CoV-2 dsRNA intermediates:RTC [double membrane vesicle viral factory outer membrane] -> 3'-UMP [cytosol] + SARS coronavirus gRNA with secondary structure:RTC:nascent RNA minus strand [double membrane vesicle viral factory outer membrane]
Catalysed by: RTC [double membrane vesicle viral factory outer membrane], RNA endonuclease activity producing 3'-phosphomonoesters, hydrolytic mechanism (active unit: pp1ab-nsp15 (rep)(6453-6798)) (EC 3.1.27)
Where:
  SARS-CoV-2 dsRNA intermediates:RTC = any of SARS-CoV-2 5'-poly(U)-gRNA complement (minus strand):RTC, SARS-CoV-2 gRNA:RTC: 5'-poly(U) RNA minus strand
  SARS-CoV-2 5'-poly(U)-gRNA complement (minus strand):RTC = complex of SARS-CoV-2 5'-poly(U)-gRNA complement (minus strand) (MN908947.3), RTC
  SARS-CoV-2 5'-poly(U)-gRNA complement (minus strand) (MN908947.3): with Poly(U) at 29903
  SARS-CoV-2 gRNA:RTC: 5'-poly(U) RNA minus strand = complex of SARS-CoV-2 nascent genomic 5'-poly(U)-RNA complement (minus strand) (MN908947.3), SARS-CoV-2 gRNA:RTC
  SARS-CoV-2 nascent genomic 5'-poly(U)-RNA complement (minus strand) (MN908947.3): with Poly(U) at 29903
  SARS coronavirus gRNA with secondary structure:RTC:nascent RNA minus strand = complex of SARS coronavirus 2 gRNA with secondary structure:RTC, SARS-CoV-2 nascent genomic RNA complement (minus strand) (MN908947.3)
Evidence (PubMed): 18045871, 32198201, 16828802, 33504779, 34403466, 32304108, 15507608, 16882730, 28484023, 16873248, 33564093, 15304651, 28143984, 30135128, 28158275
Follows, from another pathway: nsp15 forms a hexamer (in Assembly of the SARS-CoV-2 Replication-Transcription Complex (RTC))

15. SARS-CoV-2 gRNA complement (minus strand):RTC binds RTC inhibitors
Remdesivir (GS-5734) is an investigational nucleotide analogue drug that was developed for its broad spectrum antiviral potential against Ebola and Marburg virus activity (Siegel et al. 2017). It targets and inhibitis viral RNA-dependent RNA polymerase (nsp12, RdRP), the key component of the replication transcription complex (RTC) (Agostini et al. 2018, Brown et al. 2019, Gordon et al. 2020). Remdesivir is being investigated for potential antiviral activity against SARS-CoV-2 by targeting viral replication (Agostini et al. 2018). Gordon et al. demonstrate remdesivir possesses broad antiviral activity against RNA viruses, including SARS-CoV, MERS-CoV and SARS-CoV-2 in vitro (Gordon et al. 2020b). It could prevent asymptomatic, mild or moderate Covid-19 cases from progressing to severe disease (clinical trials NCT04252664, NCT04257656) but results so far in infected people have been mixed.
EIDD-2801 is an isopropylester prodrug of the ribonucleoside analogue N4-hydroxycytidine (NHC, EIDD-1931) that shows broad spectrum antiviral activity against various RNA viruses including Ebola, Influenza and CoV (Toots et al. 2019). NHC acts as a competitive alternative substrate for virally encoded RNA-dependent RNA polymerases. NHC was shown to inhibit multiple genetically-distinct Bat-CoV viruses in human primary epithelial cells without affecting cell viability. Prophylactic/therapeutic oral administration of NHC reduced lung titers and prevented acute lung failure in C57B/6 mice infected with CoV. The potency of NHC against multiple coronaviruses, its therapeutic efficacy, and oral bioavailability in vivo, all highlight its potential as an effective antiviral against SARS-CoV-2 in Covid-19 infections and other future zoonotic coronaviruses (Sheahan et al. 2020).
Equation: SARS-CoV-2 gRNA complement (minus strand):RTC + RTC inhibitors -> SARS-CoV-2 gRNA complement (minus strand):RTC:RTC inhibitors
Location: double membrane vesicle viral factory outer membrane
Evidence (PubMed): 31233808, 31645453, 28124907, 32253226, 29511076, 32094225, 32284326, 32258351

16. ZCRB1 binds 5'UTR of SARS-CoV-2 genomic RNA
This COVID-19 event has been created by a combination of computational inference (see https://reactome.org/documentation/inferred-events) from SARS-CoV-1 data and manual curation, as described in the summation for the overall SARS-CoV-2 infection pathway.
Human zinc finger CCHC-type and RNA-binding motif-containing protein 1 (ZCRB1, also known as MADP1) binds to the 5'UTR of the plus strand genomic RNA of the SARS-CoV-1, as well as other coronaviruses, infectious bronchitis virus (IBV) and human coronavirus OC43. ZCRB1 normally localizes to the nucleus, where it is a component of the U12-type spliceosome. Upon infection with a coronavirus, ZCRB1 appears in the cytosol. Binding of ZCRB1 to the 5'UTR stem of coronavirus genomic RNA is thought to be necessary for efficient transcription of viral genes (Tan et al. 2012).
Equation: ZCRB1 + m7G(5')pppAm-capped, polyadenylated SARS-CoV-2 genomic RNA (plus strand) (MN908947.3) -> ZCRB1:m7G(5')pppAm-capped, polyadenylated SARS-CoV-2 genomic RNA (plus strand)
Location: cytosol
Where:
  ZCRB1:m7G(5')pppAm-capped, polyadenylated SARS-CoV-2 genomic RNA (plus strand) = complex of ZCRB1, m7G(5')pppAm-capped, polyadenylated SARS-CoV-2 genomic RNA (plus strand) (MN908947.3)
Evidence (PubMed): 22362731
Follows, from another pathway: Uncoating of SARS-CoV-2 Genome (in Attachment and Entry)

17. SARS-CoV-2 gRNA:RTC:RNA primer binds RTC inhibitors
Remdesivir (GS-5734) is an investigational nucleotide analogue drug that was developed for its broad spectrum antiviral potential against Ebola and Marburg virus activity (Siegel et al. 2017). It targets and inhibits viral RNA-dependent RNA polymerase (nsp12, RdRP), the key component of the replication transcription complex (RTC) (Agostini et al. 2018, Brown et al. 2019, Gordon et al. 2020). Remdesivir is being investigated for potential antiviral activity against SARS-CoV-2 by targeting viral replication (Agostini et al. 2018). Gordon et al. demonstrate remdesivir possesses broad antiviral activity against RNA viruses, including SARS-CoV, MERS-CoV and SARS-CoV-2 in-vitro (Gordon et al. 2020b). It could prevent asymptomatic, mild or moderate COVID-19 cases from progressing to severe disease (clinical trials NCT04252664, NCT04257656) but results so far in infected people have been mixed.
EIDD-2801, is an isopropylester prodrug of the ribonucleoside analogue N4-hydroxycytidine (NHC, EIDD-1931) that shows broad spectrum antiviral activity against various RNA viruses including Ebola, Influenza and CoV (Toots et al. 2019). NHC acts as a competitive alternative substrate for virally encoded RNA-dependent RNA polymerases. NHC was shown to inhibit multiple genetically-distinct Bat-CoV viruses in human primary epithelial cells without affecting cell viability. Prophylactic/therapeutic oral administration of NHC reduced lung titers and prevented acute lung failure in C57B/6 mice infected with CoV. The potency of NHC against multiple coronaviruses, its therapeutic efficacy, and oral bioavailability in vivo, all highlight its potential as an effective antiviral against SARS-CoV-2 and other future zoonotic coronaviruses (Sheahan et al. 2020). The clinical trial NCT04575584 was terminated prematurely for ethical reasons because molnupiravir reached its endpoint of effectiveness against COVID-19. However, interim WHO Solidarity Trial results showed no benefits in 2,750 people treated with remdesivir (WHO Solidarity Trial Consortium, 2020).
Simeprevir is used in combination with other medications for the treatment of hepatitis C genotype 1 and 4. It not only inhibits SARS-CoV-2 3CLpro and transcription, but also modulates host immune responses. Simeprevir reduces viral load by multiple orders of magnitude and synergizes with remdesivir in Vero E6 and A549-ACE2 cells (Lo et al, 2021).
Equation: SARS-CoV-2 gRNA:RTC:RNA primer + RTC inhibitors -> SARS-CoV-2 gRNA:RTC:RNA primer:RTC inhibitors
Location: double membrane vesicle viral factory outer membrane
Evidence (PubMed): 31233808, 31645453, 28124907, 32253226, 29511076, 32094225, 32284326, 34075346, 32258351, 33264556

18. nsp12 misincorporates a nucleotide in nascent RNA minus strand
This COVID-19 event has been created by a combination of computational inference (see https://reactome.org/documentation/inferred-events) from SARS-CoV-1 data and manual curation, as described in the summation for the overall SARS-CoV-2 infection pathway.
In the presence of functional nsp14, which acts as a 3'-to-5' exonuclease, the mutation rate during human SARS coronavirus 1 (SARS-CoV-1) replication is 9 x 10^-7 (9E-7) per nucleotide per replication cycle or 2.2 x 10^-5 (2.2E-5) non-redundant substitutions per nucleotide, which translates into 2-3 nucleotide substitutions for each replicated SARS-CoV-1 genome. When nsp14 is defective, the mutation rate during SARS-CoV-1 replication increases to 1.2 x 10^-5 (1.2E-5) mutations per nucleotide per replication cycle or 3.34 x 10^-4 (3.34E-4) non-redundant substitutions per nucleotide, which translates into 12-23 nucleotide substitutions for each replicated SARS-CoV-1 genome (Eckerle et al. 2010). Here the process is annotated in two steps, nsp12- mediated misincorporation of a base (this reaction) and nsp14-mediated detection and removal of that base (next reaction).
Equation: NTP(4-) [cytosol] + SARS-CoV-2 gRNA:RTC:nascent RNA minus strand [double membrane vesicle viral factory outer membrane] -> SARS coronavirus gRNA:RTC:nascent RNA minus strand with mismatched nucleotide [double membrane vesicle viral factory outer membrane] + PPi [cytosol]
Catalysed by: SARS-CoV-2 gRNA:RTC:nascent RNA minus strand [double membrane vesicle viral factory outer membrane], RNA-directed RNA polymerase activity (active unit: pp1ab-nsp12 (rep)) (EC 2.7.7.48)
Inhibited by: SARS-CoV-2 gRNA:RTC:RNA primer:RTC inhibitors [double membrane vesicle viral factory outer membrane]
Evidence (PubMed): 20463816

19. SARS-CoV-2 gRNA:RTC:nascent RNA minus strand binds RTC inhibitors
Remdesivir (GS-5734) is an investigational nucleotide analogue drug that was developed for its broad spectrum antiviral potential against Ebola and Marburg virus activity (Siegel et al. 2017). It targets and inhibitis viral RNA-dependent RNA polymerase (nsp12, RdRP), the key component of the replication transcription complex (RTC) (Agostini et al. 2018, Brown et al. 2019, Gordon et al. 2020). Remdesivir is being investigated for potential antiviral activity against SARS-CoV-2 by targeting viral replication (Agostini et al. 2018). Gordon et al. demonstrate remdesivir possesses broad antiviral activity against RNA viruses, including SARS-CoV, MERS-CoV and SARS-CoV-2 in vitro (Gordon et al. 2020b). It could prevent asymptomatic, mild or moderate Covid-19 cases from progressing to severe disease (clinical trials NCT04252664, NCT04257656) but results so far in infected people have been mixed.
EIDD-2801 is an isopropylester prodrug of the ribonucleoside analogue N4-hydroxycytidine (NHC, EIDD-1931) that shows broad spectrum antiviral activity against various RNA viruses including Ebola, Influenza and CoV (Toots et al. 2019). NHC acts as a competitive alternative substrate for virally encoded RNA-dependent RNA polymerases. NHC was shown to inhibit multiple genetically-distinct Bat-CoV viruses in human primary epithelial cells without affecting cell viability. Prophylactic/therapeutic oral administration of NHC reduced lung titers and prevented acute lung failure in C57B/6 mice infected with CoV. The potency of NHC against multiple coronaviruses, its therapeutic efficacy, and oral bioavailability in vivo, all highlight its potential as an effective antiviral against SARS-CoV-2 and other future zoonotic coronaviruses (Sheahan et al. 2020).
Equation: SARS-CoV-2 gRNA:RTC:nascent RNA minus strand + RTC inhibitors -> SARS-CoV-2 gRNA:RTC:nascent RNA minus strand:RTC inhibitors
Location: double membrane vesicle viral factory outer membrane
Evidence (PubMed): 31233808, 31645453, 28124907, 32253226, 29511076, 32094225, 32284326, 32258351